carteolol
Type: synthetic organic, approved drug

Targets:
1. β1-adrenoceptor [ADRB1] (antagonist, partial agonist; pA2 9.1; human; PMID 41289653)
2. β1-adrenoceptor [ADRB1] (antagonist, partial agonist; pKi 8.6-8.7; human; PMID 41485077, 41289653)
3. β2-adrenoceptor [ADRB2] (antagonist; pA2 9.9; human; PMID 41289653)
4. β2-adrenoceptor [ADRB2] (antagonist; pKi 9.7-9.8; human; PMID 41485077, 41289653)